MNXR204032: reaction in the MetaNetX namespace

Reaction: 5'-deoxyadenosine (MNXM1103313) + H2O (WATER) = 5-deoxyribose (MNXM1560291) + adenine (MNXM168)
Mass and charge balanced.
Compounds:
- 5'-deoxyadenosine (MNXM1103313; chebi:17319), C10H13N5O3, charge 0, SMILES C[C@H]1O[C@@H](N2C=NC3=C2N=CN=C3N)[C@H](O)[C@@H]1O
- H2O (WATER; mnx:WATER), H2O, charge 0, SMILES [H]O[H]
- 5-deoxyribose (MNXM1560291; vmhM:5drib), C5H10O4, charge 0, SMILES C[C@@H]1O[C@H](O)C(O)[C@H]1O
- adenine (MNXM168; chebi:16708), C5H5N5, charge 0, SMILES NC1=C2N=CNC2=NC=N1

The same reaction in each source database:
- VMH 5DOAN: Water + 5-Deoxyadenosine => 5-deoxyribose + Adenine
